Organism: Propionibacterium freudenreichii subsp. shermanii

Sub-pathway: succinyl-CoA from propanoyl-CoA
Step 3 of 3: Methylmalonyl-CoA mutase small subunit, gene mutA, UniProt P11652, EC 5.4.99.2
  (R)-methylmalonyl-CoA = succinyl-CoA [RHEA:22888]
  Cofactors: adenosylcob(III)alamin

Pathway: propanoyl-CoA degradation (metabolic intermediate metabolism) in Propionibacterium freudenreichii subsp. shermanii.
